S-adenosyl-L-methionine:(S)-corytuberine N-methyltransferase
KEGG reaction R08791

Equation:
(S)-Corytuberine + S-Adenosyl-L-methionine <=> Magnoflorine + S-Adenosyl-L-homocysteine

Compounds:
S-Adenosyl-L-methionine (C00019, C15H22N6O5S)
S-Adenosyl-L-homocysteine (C00021, C14H20N6O5S)
Magnoflorine (C09581, C20H24NO4)
(S)-Corytuberine (C17591, C19H21NO4)

Substrate-product pairs:
S-Adenosyl-L-methionine / S-Adenosyl-L-homocysteine (RC00003)
Magnoflorine / (S)-Corytuberine (RC02349)

Pathways:
Isoquinoline alkaloid biosynthesis (map00950)
Biosynthesis of secondary metabolites (map01110)

Enzymes:
reticuline N-methyltransferase (EC 2.1.1.337)

Orthologs:
reticuline N-methyltransferase (RNMT, K21580)

Comment:
coclaurine N-methyltransferase

Cross-references:
RHEA: 51527
